Reaction: NADH + (S)-(-)-citronellal = (1R,2S,4R)-borneol + NAD(+)
Not balanced or not checked.

The same reaction in each source database:
- ModelSEED: NAD + H+ + d-Borneol = NADH + (S)-(-)-Citronellal

Names: alcohol dehydrogenase [NAD(P)+]; ALCOHOL-DEHYDROGENASE-NADP+-RXN.c.metaexp.CPD-1903_CPD-7986_NAD_NADH; alcohol dehydrogenase [NAD(P)]; alcohol:NAD(P)+ oxidoreductase; aldehyde reductase (NADPH/NADH); retinal reductase; alcohol dehydrogenase [NAD(P)(+)]
EC numbers: 1.1.1.71 (alcohol dehydrogenase [NAD(P)(+)])
Source identifiers: ModelSEED rxn36013
MetaNetX MNXR181348
